WP4522 (SBML model, repository BiGCAT-UM/imd-pathway-curation)
Converted automatically from a diagram. The converter did not recognize some arrows, so a reaction below may stand for an inhibition or another kind of link.

This pathway shows genetic disorders related to lipoprotein metabolism. Two plasmalipoproteins, LDL and HDL, and one plasma lipid, triglyceride (TG), play an important role in this pathway. Hydrophobic lipids and fat-soluble vitamins are normally transported to the site of their uptake by transporters called lipoproteins, and any deregulation of the plasma concentrations of these proteins can cause dyslipidemias. Disorders resulting from an enzyme deficiency are highlighted in pink. More details on the composition of the various lipoproteins in this pathway are visualised in [https://www.wikipathways.org/index.php/Pathway:WP3601].
This pathway was inspired by Chapter 43 of the book of Blau (ISBN 3642403360 (978-3642403361)).
[STIMULATION:id87db2526] Invalid interaction type. [STIMULATION:id7a3039f6] Invalid interaction type. [MODIFICATION:f8ceb] Invalid interaction type. [MODIFICATION:f1eb8] Invalid interaction type. [MODIFICATION:idf0c2e3ad] Invalid interaction type. [ARROW:fb97c] Invalid interaction type "ARROW" as an output from reaction. [ARROW:efcd3] Invalid interaction type "ARROW" as an output from reaction. [ARROW:aced1] Invalid interaction type "ARROW" as an output from reaction. [ARROW:c1bc8] Invalid interaction type "ARROW" as an output from reaction. [ARROW:c4a1f] Invalid interaction type "ARROW" as an output from reaction. [ARROW:id9d374fe4] Invalid interaction type "ARROW" as an output from reaction. [ARROW:c8487] Invalid interaction type "ARROW" as an output from reaction. [ARROW:cff8c] Invalid interaction type "ARROW" as an output from reaction. [Label:e1132] Label cannot be part of reaction. Tranforming to Unknown [Label:cb2e7] Label cannot be part of reaction. Tranforming to Unknown [Label:a891c] Label cannot be part of reaction. Tranforming to Unknown [Label:b792f] Label cannot be part of reaction. Tranforming to Unknown [Label:a72da] Label cannot be part of reaction. Tranforming to Unknown [Label:a0bf7] Label cannot be part of reaction. Tranforming to Unknown [Label:ec9f4] Label cannot be part of reaction. Tranforming to Unknown [Label:e932c] Label cannot be part of reaction. Tranforming to Unknown [Label:c49bb] Label cannot be part of reaction. Tranforming to Unknown [Label:bd09a] Label cannot be part of reaction. Tranforming to Unknown [Label:e7e8d] Label cannot be part of reaction. Tranforming to Unknown [Label:ce526] Label cannot be part of reaction. Tranforming to Unknown [Label:e941a] Label cannot be part of reaction. Tranforming to Unknown [Label:ed33b] Label cannot be part of reaction. Tranforming to Unknown [Cell:fddb5] Shape can not be part of reaction. Tranforming to Unknown [:bf0f8] Shape can not be part of reaction. Tranforming to Unknown [Intestine :e7489] Shape can not be part of reaction. Tranforming to Unknown [:ff771] OVAL cannot be part of a complex. Skipping. [:c4e24] OVAL cannot be part of a complex. Skipping. [:a462e] OVAL cannot be part of a complex. Skipping. [:e4f87] OVAL cannot be part of a complex. Skipping. [Sarcoplasmic Reticulum:Cholesterol pool:e881e] SACROPLASMIC_RETICULUM cannot be part of a complex. Skipping. [:cf0ce] OVAL cannot be part of a complex. Skipping. [:bd933] OVAL cannot be part of a complex. Skipping. [HeterodimerAssociationReaction:idd9cbf02b] Reaction should contain at least 2 reactants. GraphId: idd9cbf02b [HeterodimerAssociationReaction:id9b79643f] Reaction should contain at least 2 reactants. GraphId: id9b79643f [Complex:ec9af] Empty element is invalid [Complex:a1239] Empty element is invalid [Complex:b4fd5] Empty element is invalid [Complex:e919d] Empty element is invalid [Complex:c95e7] Empty element is invalid [BiopaxReference:e64] Publication type is not supported.

Compartments: Liver (size 1); Cholesterol pool (size 1); default (size 1)

Species
- 43.5.2 [default]: symbol species_0; initial 0; OMIM:207750. Apolipoprotein C2 deficiency (APOC2)
- HL  [default]: symbol species_1; initial 0; UniProt P11150 LIPC. EC 3.1.1.3
- 43.2.2 [default]: symbol species_2; initial 0; OMIM:605019. Hypobetalipoproteinemia (APOB)
- 43.6.2 [default]: symbol species_3; initial 0; OMIM:107741. Dysbetalipoproteinemia (APOE)
- 43.1.5 [default]: symbol species_4; initial 0; OMIM:603813. Autosomal recessive hypercholesterolemia (ARH)
- LPL [default]: symbol species_5; initial 0; Ensembl ENSG00000175445
- HDL3 [default]: symbol species_6; initial 0
- Cholesterol [default]: symbol species_7; initial 0; CHEBI:16113
- e2a67 [default]: symbol species_8; initial 0
- Vit. D pathway [default]: symbol species_9; initial 0
- A-I [default]: symbol species_10; initial 0; UniProt P02647 APOA1. AKA Apo A-I; activator of lecithin-cholesterol acyl transferase (LCAT).
- B48 [default]: symbol species_11; initial 0; UniProt A8MUN2. "Apolipoprotein B(apo B) occurs in the plasma in 2 main isoforms, ApoB48 and ApoB100. ApoB48 is generated when a stop codon (UAA) is created by RNA editing. As a result of the RNA editing, ApoB48 and ApoB100 share a common N-terminal sequence, but ApoB48 lacks ApoB100's C-terminal LDL receptor binding region. In fact, ApoB48 is so called because it constitutes 48% of the sequence for ApoB100. ApoB 48 is a unique protein to chylomicrons from the small intestine. After most of the lipids in the chylomicron have been absorbed, ApoB48 returns to the liver as part of the chylomicron remnant, where
- 43.2.1 [default]: symbol species_12; initial 0; OMIM:200100. Abetalipoproteinemia (MTP)
- SR-B1 [Liver]: symbol species_13; initial 0; UniProt Q8WTV0 SCARB1. AKA SCARB1; Receptor for HDL, mediating selective uptake of cholesteryl ether and HDL-dependent cholesterol efflux.
- CETP [default]: symbol species_14; initial 0; Ensembl ENSG00000087237
- B100 [default]: symbol species_15; initial 0; UniProt P04114 APOB. "Apoprotein B100 (ApoB-100) is embedded in the outer phospholipid layer of LDL particles." [https://en.wikipedia.org/wiki/LDL_receptor] Synthesized in liver.
- Bile Acids [default]: symbol species_16; initial 0
- LCAT [default]: symbol species_17; initial 0; Ensembl ENSG00000213398. AKA Lecithin-cholesterol acyl transferase
- 43.4.2 [default]: symbol species_18; initial 0; OMIM:107680. Apolipoprotein A-1 deficiency (APOA1)
- A-I [default]: symbol species_19; initial 0; UniProt P02647 APOA1. AKA Apo A-I; activator of lecithin-cholesterol acyl transferase (LCAT).
- Cyclic fatty acids [default]: symbol species_20; initial 0; CHEBI:59238
- Annexin A2 [default]: symbol species_21; initial 0; UniProt H0YKN4
- E [default]: symbol species_22; initial 0; UniProt P02649 APOE. AKA APo E, a ligand for receptor mediated endocytosis.
- 43.3.1 [default]: symbol species_23; initial 0; OMIM:143470. Cholesteryl ester transfer protein deficiency (CETP)
- A-II [default]: symbol species_24; initial 0; UniProt P02652 APOA2. AKA Apolipoprotein A-II
- ab550 [default]: symbol species_25; initial 0
- Oxysterols [default]: symbol species_26; initial 0. "Oxysterols are oxygenated derivatives of cholesterol or its sterol precursors, e.g. 7-dehydrocholesterol (7-DHC) or desmosterol" [ PubMed 27068984]. See https://www.wikipathways.org/index.php/Pathway:WP4346 for mouse version (Human will be created at some point).
- Classical steroidogenesis
(including diseases) [default]: symbol species_27; initial 0
- B48 [default]: symbol species_28; initial 0; UniProt A8MUN2. "Apolipoprotein B(apo B) occurs in the plasma in 2 main isoforms, ApoB48 and ApoB100. ApoB48 is generated when a stop codon (UAA) is created by RNA editing. As a result of the RNA editing, ApoB48 and ApoB100 share a common N-terminal sequence, but ApoB48 lacks ApoB100's C-terminal LDL receptor binding region. In fact, ApoB48 is so called because it constitutes 48% of the sequence for ApoB100. ApoB 48 is a unique protein to chylomicrons from the small intestine. After most of the lipids in the chylomicron have been absorbed, ApoB48 returns to the liver as part of the chylomicron remnant, where
- Cholesterol [default]: symbol species_29; initial 0; CHEBI:16113
- B100 [default]: symbol species_30; initial 0; UniProt P04114 APOB. "Apoprotein B100 (ApoB-100) is embedded in the outer phospholipid layer of LDL particles." [https://en.wikipedia.org/wiki/LDL_receptor] Synthesized in liver.
- PCSK9 [default]: symbol species_31; initial 0; Ensembl ENSG00000169174
- LDLR [Liver]: symbol species_32; initial 0; Ensembl ENSG00000130164
- Remnant [default]: symbol species_33; initial 0
- C-II [default]: symbol species_34; initial 0; UniProt P02655 APOC2. AKA Apolipoprotein C2; cofactor for lipoprotein lipase (LPL) enzyme.
- 43.3.3 [default]: symbol species_35; initial 0; OMIM:601040. Scavenger receptor B1 deficiency (SCARB1)
- LDLRAP1 [Liver]: symbol species_36; initial 0; UniProt Q5SW96 LDLRAP1. AKA Low density lipoprotein receptor adapter protein 1; ARH1 "Adapter protein (clathrin-associated sorting protein (CLASP)) required for efficient endocytosis of the LDL receptor (LDLR) in polarized cells such as hepatocytes and lymphocytes, but not in non-polarized cells (fibroblasts). May be required for LDL binding and internalization but not for receptor clustering in coated pits. May facilitate the endocytocis of LDLR and LDLR-LDL complexes from coated pits by stabilizing the interaction between the receptor and the structural components of the pits. May also be involved in the internaliz
- Nuclear hormone receptors
(involved in sterol metabolism) [default]: symbol species_37; initial 0
- 43.4.1 [default]: symbol species_38; initial 0; OMIM:205400. Tangier disease (ABCA1)
- Alternative steroidogenesis
(including diseases) [default]: symbol species_39; initial 0
- IDL [default]: symbol species_40; initial 0; CHEBI:132933. Itermediate-density lipoprotein (IDL), physiologically a short lived species, containd around equimolar amounts of cholesterol and Triglycerides (TG).
- 43.1.1
43.1.2 [default]: symbol species_41; initial 0
- 43.3.2 [default]: symbol species_42; initial 0; OMIM:614025. Hepatic lipase deficiency (LIPC)
- VLDL [default]: symbol species_43; initial 0; CHEBI:39027. Very low-density lipoprotein (VLDL) is one of the two main TG (triglyceride or triacylglycerol) carrying lipoproteins, which are spheroidal macromolecular complexes responsible for transporting lipids through plasma.
- MTP [default]: symbol species_44; initial 0; UniProt P55157 MTTP. "Catalyzes the transport of triglyceride, cholesteryl ester, and phospholipid between phospholipid surfaces. Required for the secretion of plasma lipoproteins that contain apolipoprotein B." [https://www.uniprot.org/uniprot/P55157]
- cbbd7 [Cholesterol pool]: symbol species_45; initial 0
- species_46 [default]: initial 0
- 43.4.4
43.4.3 [default]: symbol species_47; initial 0
- HDL2 [default]: symbol species_48; initial 0
- B100 [default]: symbol species_49; initial 0; UniProt P04114 APOB. "Apoprotein B100 (ApoB-100) is embedded in the outer phospholipid layer of LDL particles." [https://en.wikipedia.org/wiki/LDL_receptor] Synthesized in liver.
- Steroid Biosynthesis
(general overview) [default]: symbol species_50; initial 0
- C-II [default]: symbol species_51; initial 0; UniProt P02655 APOC2. AKA Apolipoprotein C2; cofactor for lipoprotein lipase (LPL) enzyme.
- e6032 [default]: symbol species_52; initial 0
- Intestine
 [default]: symbol species_53; initial 0
- Chyclomicron [default]: symbol species_54; initial 0
- LDL [default]: symbol species_55; initial 0; CHEBI:39026. Low-density lipoprotein (LDL) is one of the two main cholesterol carrying lipoproteins, which are spheroidal macromolecular complexes responsible for transporting lipids through plasma.
- Remnant receptor [Liver]: symbol species_56; initial 0; InterPro IPR038003. "The chylomicron remnant receptor accepts apoE as a ligand. Chylomicron remnants are removed from the circulation exclusively by the liver, probably because these large complexes can penetrate the unique sinusoidal vascular space. The multifunctional, α2-macroglobulin/LDL receptor-related protein (LRP) is the chylomicron remnant receptor" [https://doi.org/10.1016/B978-1-4160-6189-2.00072-X]
- Cholesterol [default]: symbol species_57; initial 0; CHEBI:16113
- E [default]: symbol species_58; initial 0; UniProt P02649 APOE. AKA APo E, a ligand for receptor mediated endocytosis.
- 43.3.2 [default]: symbol species_59; initial 0; OMIM:614025. Hepatic lipase deficiency (LIPC)
- ab814 [default]: symbol species_60; initial 0
- ABCA1 [default]: symbol species_61; initial 0; Ensembl ENSG00000165029
- HL [default]: symbol species_62; initial 0; UniProt Q9Y5X9 LIPG. EC 3.1.1.3 aka LIPC
- Cholesterol [default]: symbol species_63; initial 0; CHEBI:16113
- 43.2.3
43.1.4 [default]: symbol species_64; initial 0
- da60c [default]: symbol species_65; initial 0
- E [default]: symbol species_66; initial 0; UniProt P02649 APOE. AKA APo E, a ligand for receptor mediated endocytosis.
- E [default]: symbol species_67; initial 0; UniProt P02649 APOE. AKA APo E, a ligand for receptor mediated endocytosis.
- Cell [Cholesterol pool]: symbol species_68; initial 0. ~ 80% of circulation cholesterol is produces endogenously by liver and extrahepatic tissues.
- LDL-receptor [default]: symbol species_69; initial 0; UniProt P01130 LDLR
- 43.1.3 [default]: symbol species_70; initial 0; OMIM:144010. Familial defective apolipoprotein B (APOB)
- 43.2.2 [default]: symbol species_71; initial 0; OMIM:144010. Hypobetalipoproteinemia (APOB)

Reactions
1. id56204ee1 (biochemical reaction): Chyclomicron [default] => Remnant [default]
   catalyst: LPL [default]
2. e19c8 (catalysis): B100 [default] (species_15) => 43.2.2 [default] (species_71)
3. a02a4 (biochemical reaction): e2a67 [default] => ab814 [default] + 43.3.2 [default] (species_42)
   catalyst: HL  [default]
   rhea RHEA:12046, PMID 11717312
4. idcebb4f45 (biochemical reaction): HDL2 [default] => SR-B1 [Liver]
5. b5cf8 (catalysis): A-I [default] (species_10) => 43.4.2 [default]
6. id76d8bd1c (biochemical reaction): Cell [Cholesterol pool] => HDL3 [default] + 43.4.1 [default]
   catalyst: ABCA1 [default]
7. ide571e679 (biochemical reaction): HDL2 [default] => HDL3 [default] + 43.4.4
43.4.3 [default]
   catalyst: LCAT [default]
8. ideb2222c1 (biochemical reaction): Intestine
 [default] => HDL3 [default]
9. f4a63 (catalysis): Cholesterol [default] (species_7) => e6032 [default]
   Cholesterol is the precursor for Oxysterols and Bile acids.
10. idaa974573 (biochemical reaction): LDLR [Liver] => da60c [default] + 43.2.1 [default]
   catalyst: MTP [default]
   PMID 23475612, PMID 26224785, PMID 25108285, PMID 22236406, PMID 8939939
11. id94bd6c4 (biochemical reaction): SR-B1 [Liver] => HDL3 [default]
12. a6710 (catalysis): LDLR [Liver] => 43.1.1
43.1.2 [default]
13. id10ce9d03 (catalysis): Cholesterol [default] (species_29) => ab550 [default]
   Cholesterol is the precursor for steroid hormones.
14. id444e240b (biochemical reaction): HDL3 [default] => HDL2 [default] + 43.3.2 [default] (species_59)
   catalyst: HL [default]
   rhea RHEA:38497, PMID 23066022
15. id91aacfc3 (biochemical reaction): Remnant [default] => Remnant receptor [Liver]
16. idf0c2e3ad: PCSK9 [default] => VLDL [default]
   PMID 18039658
17. d7069 (catalysis): C-II [default] (species_51) => 43.5.2 [default]
18. id7417e119 (biochemical reaction): ab814 [default] => LDLR [Liver]
19. ida765c91: Annexin A2 [default] => PCSK9 [default]
   PMID 24808179
20. db8bd (catalysis): B48 [default] (species_11) => 43.2.2 [default] (species_2)
21. d3934 (catalysis): LDLRAP1 [Liver] => 43.1.5 [default]
22. idafce192 (biochemical reaction): Intestine
 [default] => Chyclomicron [default] + 43.2.1 [default]
   catalyst: MTP [default]
   PMID 23475612, PMID 26224785, PMID 25108285, PMID 22236406, PMID 8939939
23. f66be (catalysis): SR-B1 [Liver] => 43.3.3 [default]
24. iddcf88dc3 (biochemical reaction): species_46 [default] => HDL2 [default] + 43.3.1 [default]
   catalyst: CETP [default]
25. f1eb8: PCSK9 [default] => E [default] (species_58)
   PMID 18039658
26. e9b02 (catalysis): E [default] (species_66) => 43.6.2 [default]
27. f47b8 (catalysis): B100 [default] (species_49) => 43.1.3 [default]
28. id7a3039f6: e6032 [default] => Nuclear hormone receptors
(involved in sterol metabolism) [default]
   Oxysterols and Bile acids are activators of nuclear hormone receptors, which are involved in sterol metabolism.
29. f8ceb: PCSK9 [default] => A-II [default]
   PMID 18039658
30. id100161b9 (catalysis): PCSK9 [default] => 43.2.3
43.1.4 [default]
31. id9b79643f: B100 [default] (species_49) => LDL-receptor [default] + cbbd7 [Cholesterol pool]
32. id87db2526: LDLRAP1 [Liver] => LDLR [Liver]
33. f16ca (catalysis): Cholesterol [default] (species_63) => Vit. D pathway [default]
   Cholesterol is the precursor for Vitamin D.
34. idd9cbf02b: PCSK9 [default] => LDLR [Liver]
   PMID 17215125
35. idcc399a35 (biochemical reaction): da60c [default] => e2a67 [default]
   catalyst: LPL [default]
36. id9179eec7 (biochemical reaction): HDL2 [default] => da60c [default]